Reaction: 2 H+ + Reduced glutathione + Reduced glutaredoxin + Arsenate <-> H2O + Arsenite + Glutaredoxin-glutathione disulfide (SABIO-RK)
KEGG Reaction: R05747
MetaNetX Reaction: MNXR151343
MetaCyc Reaction: RXN-982

Oryza sativa: arsenate reductase (glutaredoxin) (EC 1.20.4.1), grxB (P0AC59), ACR2.2 (Q10SX6). Source: A CDC25 homologue from rice functions as an arsenate reductase (PMID 17388894).
  H+ + Reduced glutaredoxin + Reduced glutathione + Arsenate => Arsenite + H2O + Glutaredoxin-glutathione disulfide; rate law Michaelis-Menten; recombinant; 37 °C; concentration(Reduced glutathione) 0.001 M, concentration(Reduced glutaredoxin) 5e-07 M, Km(Arsenate) 0.0092 M, concentration(Arsenate) 0 to 0.05 M, concentration(unknown compound) 1.5e-05 M, kcat/Km(Arsenate) 16 M^-1 s^-1, kcat 0.14 s^-1, Vmax 9.167e-07 mol s^-1 g^-1
  Arsenate + Reduced glutathione + H+ + Reduced glutaredoxin => Arsenite + H2O + Glutaredoxin-glutathione disulfide; rate law Michaelis-Menten; recombinant; 37 °C; concentration(Arsenate) 0.05 M, concentration(Reduced glutathione) 0.001 M, Km(Reduced glutaredoxin) 0.0002 M, kcat/Km(Arsenate) 7e+05 M^-1 s^-1, kcat 0.19 s^-1, concentration(unknown compound) 1.5e-05 M, Vmax 1.15e-06 mol s^-1 g^-1
Oryza sativa: arsenate reductase (glutaredoxin) (EC 1.20.4.1), grxB (P0AC59), ACR2.1 (Q336V5). Source: A CDC25 homologue from rice functions as an arsenate reductase (PMID 17388894).
  Reduced glutathione + H+ + Reduced glutaredoxin + Arsenate => Glutaredoxin-glutathione disulfide + Arsenite + H2O; rate law Michaelis-Menten; recombinant; 37 °C; kcat/Km(Arsenate) 26.7 M^-1 s^-1, kcat 0.33 s^-1, concentration(Arsenate) 0 to 0.05 M, Vmax 1.95e-06 mol s^-1 g^-1, concentration(unknown compound) 1.5e-05 M, concentration(Reduced glutathione) 0.001 M, Km(Arsenate) 0.0122 M, concentration(Reduced glutaredoxin) 5e-07 M
  Reduced glutathione + Arsenate + Reduced glutaredoxin + H+ => H2O + Glutaredoxin-glutathione disulfide + Arsenite; rate law Michaelis-Menten; recombinant; 37 °C; concentration(Reduced glutathione) 0.001 M, kcat 0.26 s^-1, Km(Reduced glutaredoxin) 0.0001 M, concentration(Arsenate) 0.05 M, concentration(unknown compound) 1.5e-05 M, kcat/Km(Reduced glutaredoxin) 2.6e+06 M^-1 s^-1, Vmax 1.533e-06 mol s^-1 g^-1
Oryza sativa: arsenate reductase (glutaredoxin) (EC 1.20.4.1), ACR2.2 (Q10SX6), grxB (P0AC59). Source: A CDC25 homologue from rice functions as an arsenate reductase (PMID 17388894).
  Reduced glutaredoxin + Arsenate + Reduced glutathione + H+ => H2O + Glutaredoxin-glutathione disulfide + Arsenite
  values for wildtype ACR2.1, N-terminal His-tag, 37.0 °C: Km(Arsenate) 0.0122 M, Km(Reduced glutaredoxin) 0.0001 M, kcat(Arsenate) 0.33 s^-1, kcat(Reduced glutaredoxin) 0.26 s^-1, kcat/Km(Arsenate) 26.7 M^-1 s^-1, kcat/Km(Reduced glutaredoxin) 2.6e+06 M^-1 s^-1
  values for mutant C71S ACR2.1, N-terminal His-tag, 37.0 °C: Km(Arsenate) 0.0244 M, kcat(Arsenate) 0.05 s^-1, kcat/Km(Arsenate) 1.9 M^-1 s^-1
  values for mutant C70S ACR2.2, N-terminal His-tag, 37.0 °C: Km(Arsenate) 0.0099 M, kcat(Arsenate) 0.03 s^-1, kcat/Km(Arsenate) 3.2 M^-1 s^-1
  values for wildtype ACR2.2, N-terminal His-tag, 37.0 °C: Km(Arsenate) 0.0092 M, Km(Reduced glutaredoxin) 0.0002 M, kcat(Arsenate) 0.14 s^-1, kcat(Reduced glutaredoxin) 0.19 s^-1, kcat/Km(Arsenate) 16 M^-1 s^-1, kcat/Km(Arsenate) 7e+05 M^-1 s^-1
Oryza sativa: arsenate reductase (glutaredoxin) (EC 1.20.4.1), ACR2.1 (Q336V5), grxB (P0AC59). Source: A CDC25 homologue from rice functions as an arsenate reductase (PMID 17388894).
  Reduced glutathione + Arsenate + Reduced glutaredoxin + H+ => Arsenite + Glutaredoxin-glutathione disulfide + H2O
  values for wildtype ACR2.1, N-terminal His-tag, 37.0 °C: Km(Arsenate) 0.0122 M, Km(Reduced glutaredoxin) 0.0001 M, kcat(Arsenate) 0.33 s^-1, kcat(Reduced glutaredoxin) 0.26 s^-1, kcat/Km(Arsenate) 26.7 M^-1 s^-1, kcat/Km(Reduced glutaredoxin) 2.6e+06 M^-1 s^-1
  values for mutant C71S ACR2.1, N-terminal His-tag, 37.0 °C: Km(Arsenate) 0.0244 M, kcat(Arsenate) 0.05 s^-1, kcat/Km(Arsenate) 1.9 M^-1 s^-1
  values for mutant C70S ACR2.2, N-terminal His-tag, 37.0 °C: Km(Arsenate) 0.0099 M, kcat(Arsenate) 0.03 s^-1, kcat/Km(Arsenate) 3.2 M^-1 s^-1
  values for wildtype ACR2.2, N-terminal His-tag, 37.0 °C: Km(Arsenate) 0.0092 M, Km(Reduced glutaredoxin) 0.0002 M, kcat(Arsenate) 0.14 s^-1, kcat(Reduced glutaredoxin) 0.19 s^-1, kcat/Km(Arsenate) 16 M^-1 s^-1, kcat/Km(Arsenate) 7e+05 M^-1 s^-1
Saccharomyces cerevisiae: arsenate reductase (glutaredoxin) (EC 1.20.4.1), ARR2 (Q06597). Source: The phosphatase C(X)5R motif is required for catalytic activity of the Saccharomyces cerevisiae Acr2p arsenate reductase (PMID 11461905).
  Reduced glutathione + Arsenate + Reduced glutaredoxin + H+ => Glutaredoxin-glutathione disulfide + H2O + Arsenite; rate law Hill Cooperativity; recombinant; pH 6.5; Vmax 5.617e-06 mol s^-1 g^-1, Hill coefficient(Arsenate) 2.1, concentration(Reduced glutathione) 0.001 M, concentration(Reduced glutaredoxin) 1e-06 M, concentration(Arsenate) 0 to 0.2 M, concentration(unknown compound) 5e-06 M, S_half(Arsenate) 0.031 M
  Arsenate + Reduced glutaredoxin + Reduced glutathione + H+ => Glutaredoxin-glutathione disulfide + Arsenite + H2O
  Arsenate + Reduced glutaredoxin + H+ + Reduced glutathione => Glutaredoxin-glutathione disulfide + Arsenite + H2O
  H+ + Arsenate + Reduced glutaredoxin + Reduced glutathione => H2O + Arsenite + Glutaredoxin-glutathione disulfide